Pathway figure: Canonical pathway representing LPS/IL-1-mediated inhibition of RXR function obtained by IPA from the analysis of HT29 data set
Paper: Effect of rosemary polyphenols on human colon cancer cells: transcriptomic profiling and functional enrichment analysis. Alberto Valdés, et al. Genes Nutr. 2013 Jan;8(1):43-60. PMC3534995, Fig. 2
Possible Homo sapiens genes, matched automatically to the figure's text: LBP, TLR4, CD14, PAPSS2, CYP2B6, SOD3

Caption: Canonical pathway representing LPS/IL-1-mediated inhibition of RXR function obtained by IPA from the analysis of HT29 data set. Up- and down-regulated genes are in red and green, respectively (color figure online)
